Ribosomal RNA small subunit methyltransferase I (gene RSMI, UniProt P9WGW7, HMDBP12077); also called 16S rRNA 2'-O-ribose C1402 methyltransferase, rRNA (cytidine-2'-O-)-methyltransferase RsmI

Organism: Mycobacterium tuberculosis H37Rv
EC: 2.1.1.198
Specific function: Catalyzes the 2'-O-methylation of the ribose of cytidine 1402 (C1402) in 16S rRNA.
Domains: TP_methylase (PF00590)

Associated metabolites:
2'-O-Methylcytidine

Gene Ontology:
Biological process: enzyme-directed rRNA 2'-O-methylation
Cellular component: cytoplasm; plasma membrane
Molecular function: rRNA (cytosine-2'-O-)-methyltransferase activity

References:
PMID 9634230, PMID 16483748, PMID 21969609